MNXR163592: reaction in the MetaNetX namespace

Reaction: Triacylated phosphatidyl-myo-inositol tetramannoside (MNXM1096708) + beta-D-mannosyl decaprenyl phosphate (MNXM1369514) = Triacylated phosphatidyl-myo-inositol pentamannoside (MNXM1096709) + Decaprenol phosphate (MNXM1371454)
Not balanced or not checked.
EC numbers: 2.4.1.-

The same reaction in each source database:
- KEGG R11997: beta-D-Mannosylphosphodecaprenol + Triacylated phosphatidyl-myo-inositol tetramannoside <=> Decaprenol phosphate + Triacylated phosphatidyl-myo-inositol pentamannoside
